Regulon: AtPHR1 regulon
Species: Arabidopsis thaliana
Database: ATRM (Arabidopsis Transcriptional Regulatory Map)
Regulator gene: AT4G28610, phosphate starvation response 1

Activated targets (6):
- RNS1 (AT2G02990), ribonuclease 1: PMID 18263782, 15894620
- SPX3 (AT2G45130), SPX domain protein 3: PMID 18315545
- IPS1 (AT3G09922), induced by phosphate starvation1: PMID 18263782, 16990375, 14718495, 15894620, 17461783
- PHO1 (AT3G23430), phosphate 1: PMID 17461783
- PHF1 (AT3G52190), phosphate transporter traffic facilitator1: PMID 16284308
- VSP2 (AT5G24770), vegetative storage protein 2: PMID 16258019

Repressed targets (2):
- PHO2 (AT2G33770), phosphate 2: PMID 18564386, 17927693
- SPX1 (AT5G20150), SPX domain-containing protein 1: PMID 18315545
